Tricarboxylic acid cycle in Acidithiobacillus ferridurans

Class: Carbohydrate metabolism

Sub-pathway: isocitrate from oxaloacetate
Step 1 of 2: Citrate synthase, gene gltA, UniProt P51045, EC 2.3.3.16
  oxaloacetate + acetyl-CoA + H2O = citrate + CoA + H(+) [RHEA:16845]
